KLK5 (kallikrein-related peptidase 5)
Signalling relations curated in SPIKE. Organism: Homo sapiens.

- Member of: Kallikreins (family)